ALK
Organism: Homo sapiens

Complexes listed under this subunit:
FRS3, ALK [PDB; PDB:2kup, PDB:2ys5]
ALK x2 [PDB; PDB:7mzy, PDB:4cnh, PDB:7nx3, PDB:4dce]
ALKAL2 x2, ALK x2 [PDB; PDB:7nwz, PDB:7n00, PDB:9g5i]